A biochemical reaction

[Equation]
5'-Triphospho-[mRNA] + GDP <=> Diphosphate + G(5')pppPur-mRNA

[Compounds]
* Diphosphate (C00013, H4P2O7)
* GDP (C00035, C10H15N5O11P2)
* G(5')pppPur-mRNA (C02031, C20H31N5O23P4R(R1)(C5H8O6PR)n)
* 5'-Triphospho-[mRNA] (C20864, C10H20O19P4R(R1)(C5H8O6PR)n)

[Substrate-product pairs]
* GDP / G(5')pppPur-mRNA (RC00002)

The reaction described above: 5'-triphospho-mRNA:GDP 5'-phosphopolyribonucleotidyltransferase [G(5')ppp-mRNA-forming]
KEGG reaction R11203

[Enzymes]
* GDP polyribonucleotidyltransferase (EC 2.7.7.88)

[Cross-references]
* RHEA: 46295
